Modulatory Effects of Alpha-Mangostin Mediated by SIRT1/3-FOXO3a Pathway in Oxidative Stress-Induced Neuronal Cells
Modulatory Effects of Alpha-Mangostin Mediated by SIRT1/3-FOXO3a Pathway in Oxidative Stress-Induced Neuronal Cells. Waralee Ruankham, et al. Front Nutr. 2021;8:714463. PMC8835347, F7

Proposed schematic neuroprotective mechanisms of alpha-mangostin under oxidative damage. alpha-Mangostin attenuates H2O2-induced apoptosis and oxidative stress in SH-SY5Y neuroblastoma cells via the activation of SIRT1/3-FOXO3a signaling pathway.

Automatic matches of the figure's words to Homo sapiens gene names (unchecked): SOD2, SIRT1, CAT, BAX
Automatic matches of the figure's words to Mus musculus gene names (unchecked): Sod2, oh, Sirt1, Cat, Bax
